Drug: Streptomycin sulfate (JP19/USP)
KEGG drug D01350

[Properties]
  Formula: (C21H39N7O12)2. 3H2SO4
  Exact mass: 1456.4335
  Mol weight: 1457.39

[Efficacy]
  Antibacterial (tuberculostatic), Protein biosynthesis inhibitor

[Diseases]
  Tuberculosis
  Plague
  Tularemia
  Brucellosis
  Donovanosis, Granuloma inguinale
  Chancroid
  Endocardial infection

[Targets]
  30S ribosomal subunit

[Pathways of the targets]
  Ribosome (ko03010)

[Class]
  Antibacterial
  DG01447  Aminoglycoside antibiotic
  DG01966  Antitubercular

[Classification]
  Anatomical Therapeutic Chemical (ATC) classification > A ALIMENTARY TRACT AND METABOLISM > A07 ANTIDIARRHEALS, INTESTINAL ANTIINFLAMMATORY/ANTIINFECTIVE AGENTS > A07A INTESTINAL ANTIINFECTIVES > A07AA Antibiotics > A07AA04 Streptomycin
  Anatomical Therapeutic Chemical (ATC) classification > J ANTIINFECTIVES FOR SYSTEMIC USE > J01 ANTIBACTERIALS FOR SYSTEMIC USE > J01G AMINOGLYCOSIDE ANTIBACTERIALS > J01GA Streptomycins > J01GA01 Streptomycin
  USP drug classification > Antibacterials > Aminoglycosides > Streptomycin
  Therapeutic category of drugs in Japan > 6  Agents against pathologic organisms and parasites > 61  Antibiotics > 616  Acting mainly on acid-fast bacteria > 6161  Streptomycin antibiotics
  Drug groups > Antibacterial > DG01447  Aminoglycoside antibiotic > DG00082  Streptomycin
  Drug groups > Antibacterial > DG01966  Antitubercular > DG00082  Streptomycin
  Antimicrobials > Antibacterials > Protein biosynthesis inhibitor > Aminoglycoside
  Drugs listed in the Japanese Pharmacopoeia > Chemicals

[Comment]
  Therapeutic category: 6161
  ATC code: A07AA04 J01GA01
  Chemical structure group: DG00082
  Product (DG00082): D01350<JP/US>

[Cross-references]
  CAS: 3810-74-0
  PubChem: 7848413
  ChEBI: 32158
  LigandBox: D01350
  J-GLOBAL: J311.553D
